Cebpe (MGI:MGI:103572)
Organism: Mus musculus
Type: Gene Ontology causal activity model

Annotated activities:
- Cebpe has DNA binding [PMID 9593684]
- Cebpe acts causally upstream of or within phagocytosis [PMID 10216107]
- Cebpe acts causally upstream of or within positive regulation of gene expression (input Retnlg) [PMID 15064728]
- Cebpe acts causally upstream of or within macrophage differentiation [PMID 11861297]
Other statements:
- Cebpe (located in nucleus) [PMID 9593684]